# Template5MB1 Predicted Metabolism Pathway (PW176532)

Organism: Homo sapiens
Category: Metabolic

## Summary
Metabolites of Template5MB1 are predicted with biotransformer.

## Proteins
Cytochrome P450 3A4 (CYP3A4, P08684)

## Compounds and other labels in the diagram
Esmolol; Liver; Midodrine; Pentazocine; Sildenafil

## References
PMID 35536252